MARCKS: pathway-derived functional interactions
Reactome functional interaction network. Organism: Homo sapiens.

MARCKS is acted on by [activation, catalysis] PRKCA.
MARCKS is acted on by [activation, predicted] PRKCB.